EC 2.4.1.122: N-acetylgalactosaminide beta-1,3-galactosyltransferase

Reaction catalysed:
- an N-acetyl-alpha-D-galactosaminyl derivative + UDP-alpha-D-galactose = a beta-D-galactosyl-(1->3)-N-acetyl-alpha-D-galactosaminyl derivative + UDP + H(+)
Other names: glycoprotein-N-acetylgalactosamine 3-beta-galactosyltransferase; uridine diphosphogalactose-mucin beta-(1->3)-galactosyltransferase
Comments:
- The eukaryotic enzyme can act on non-reducing O-serine-linked N-acetylgalactosamine residues in mucin glycoproteins, forming the T-antigen.
- The bacterial enzyme, found in some pathogenic strains, is involved in biosynthesis of the O-antigen repeating unit.
- Formerly EC 2.4.1.307.
Class: Transferases (EC 2.-.-.-) > Glycosyltransferases (EC 2.4.-.-) > Hexosyltransferases (EC 2.4.1.-)
Rhea reactions: an N-acetyl-alpha-D-galactosaminyl derivative + UDP-alpha-D-galactose = a beta-D-galactosyl-(1->3)-N-acetyl-alpha-D-galactosaminyl derivative + UDP + H(+) (RHEA:15621)
Cofactors recorded on its proteins: Mn(2+) (11)
Pathways recorded on its proteins:
- Protein modification; protein glycosylation (11)
- Bacterial outer membrane biogenesis; LPS O-antigen biosynthesis (1)

Swiss-Prot proteins (12 in 11 organisms):
- Biomphalaria glabrata (Bloodfluke planorb) (Freshwater snail): A0A2C9JXL4
- Bos taurus (Bovine): C1GALT1 (Q0VC84)
- Caenorhabditis elegans: C38H2.2 (Q18515)
- Danio rerio (Zebrafish) (Brachydanio rerio): c1galt1la (Q08BL3), c1galt1lb (Q7SYI5)
- Drosophila melanogaster (Fruit fly): C1GalTA (Q7K237)
- Escherichia coli: wbnJ (Q4KXC9)
- Gallus gallus (Chicken): C1GALT1 (Q5F3G7)
- Homo sapiens (Human): C1GALT1 (Q9NS00)
- Mus musculus (Mouse): C1galt1 (Q9JJ06)
- Rattus norvegicus (Rat): C1galt1 (Q9JJ05)
- Xenopus laevis (African clawed frog): c1galt1 (Q6GNL1)
